KCNMB4 (potassium calcium-activated channel subfamily M regulatory beta subunit 4)
Homo sapiens, PhosphoSitePlus regulatory sites

Protein type: Channel, potassium; Membrane protein, integral; Membrane protein, multi-pass
UniProt: Q86W47

Modified sites with a known effect (3):
- T11 phosphorylation: LRVAYEYtEAEDKSI | domain CaKB | function: activity, inhibited | note: regulates slowpoke K(+) channel kinetics | PMID 11790768
- S17 phosphorylation: YTEAEDKsIRLGLFL | domain CaKB | function: activity, inhibited | note: regulates slowpoke K(+) channel kinetics | PMID 11790768
- S210 phosphorylation: AMKKRKFs_______ | function: activity, inhibited | note: regulates slowpoke K(+) channel kinetics | PMID 11790768
